# Chromosome cohesion and segregation
KEGG network variation map nt06512, Homo sapiens
Category: Pathway view; Cellular processes

## Members
* Cohesin loading (N01482): Cohesin -> ATRX == Cohesin == NIPBL+MAU2 -> DDX11 == Cohesin+NIPBL+MAU2
* Enhancement of NIPBL loading (N01813): H3K27ac == BRD4 == NIPBL
* Cohesin acetylation (N01483): HDAC8 -| ESCO1,ESCO2 -- SMC3 -> CDCA5
* Establishment of cohesion (N01484): STAG1,STAG2 == PDS5+WAPL -> CDCA5,CTCF == STAG+PDS5+WAPL
* Cohesin dissociation in prophase (N01485): SGO1+PP2A -| PLK1,AURKB,CDK1 -- STAG+CDCA5
* Cohesin dissociation in anaphase (N01486): ANAPC+CDC20 -| PTTG1 -| ESPL1 -| RAD21
* Condensin loading (N01497): PP2A == Condensin_II -> TOP2A+KIF4A+DNMT3B == Condensin_I
* Inhibition of condensin II association (N01498): MCPH1 -> NCAPG2 // SMC2
* Modifying of condensin II subunits (N01499): PLK1,AURKB,CDK1 -- NCAPD3,NCAPG2,NCAPH2
* Modifying of condensin I subunits (N01500): AURKB,CDK1 -- NCAPD2,NCAPG,NCAPH
* Inactivation of condensin I (N01501): CK2 -| SMC4,NCAPD2,NCAPG,NCAPH

## Diseases
* Cornelia de Lange syndrome (H00631)
* Autosomal dominant intellectual developmental disorder (H00773)
* Houge-Janssens syndrome (H02632)
* Primary microcephaly (H00269)

## Cross-references
* PATH: hsa04110
